STK11: pathway-derived functional interactions
Reactome functional interaction network. Organism: Homo sapiens.

STK11 acts on [activation] BRSK1, BRSK2, ETV4, MARK2, MARK4, SIK1, SIK2, SIK3, SMARCD3, STK26.
STK11 acts on [catalysis] PRKAA1, PRKAA2, PRKAB1, PRKAB2, PRKAG1, PRKAG2, PRKAG3.
STK11 is acted on by [activation] PRKACA.
STK11 is acted on by [expression control] GATA1, TAL1.
STK11 is functionally linked, without direction, to [same complex, shared input] CAB39, CAB39L, CDC37, ESR1, HSP90AA1, NUAK1, SMAD4, STK11IP, STRADA, STRADB, TP53.